(5aS)-5,5a-dihydrophenazine-1,6-dicarboxylate = 5,10-dihydrophenazine-1,6-dicarboxylate
Rhea reaction RHEA:49896

Left side:
- (5aS)-5,5a-dihydrophenazine-1,6-dicarboxylate: CHEBI:131978; formula C14H8N2O4, charge -2; SMILES O=C([O-])C1=CC=CC2=Nc3c(cccc3C(=O)[O-])N[C@@H]12
Right side:
- 5,10-dihydrophenazine-1,6-dicarboxylate: CHEBI:131979; formula C14H8N2O4, charge -2; SMILES O=C([O-])c1cccc2c1Nc1cccc(C(=O)[O-])c1N2
Reaction SMILES (left to right): [H][C@@]12NC3=C(/N=C\1C=CC=C2C(=O)[O-])C(C(=O)[O-])=CC=C3>>O=C([O-])C1=CC=CC2=C1NC1=C(N2)C(C(=O)[O-])=CC=C1
Status: approved, chemically balanced.
Cross-references: KEGG R11574; MetaCyc RXN-12020
Comment: This reaction can occur spontaneously, no enzyme is required.

Literature: PMID:23897464
